Relations of Homo sapiens LINC01504 in Comparative Toxicogenomics Database, through Pathway Commons

LINC01504 is affected by S-(1,2-dichlorovinyl)-L-cysteine [PMID 35811015]; aristolochic acid A [PMID 33212167]; lipopolysaccharide [PMID 35811015].